Protein complexes predicted from mass spectrometry experiments, hu.MAP 3.0, confidence level 1 of 6 (1 is the highest)
Organism: Homo sapiens

Complex 02200.1: AIFM1, AK2, GFER
Complex 02201.1: LGALS9, CD63, CD58, ATP2B4, CLCN3, LGALS9B, LGALS9C, SLC44A2, SLC9A6, SLC17A5, SLC12A6, SLC12A4, SLC30A1, SLC4A7
Complex 02202.1: ANXA13, DEUP1
Complex 02203.1: LHPP, HDHD2, MYG1
Complex 02204.1: RGS5, GNLY, NPEPPS
Complex 02205.1: CANX, CHST15, ST6GALNAC6
Complex 02206.1: SCG5, CHAC1
Complex 02207.1: HNRNPR, KHDRBS3, HNRNPAB
Complex 02208.1: TBX18, TBX20
Complex 02209.1: AKR1C4, GDPD2
Complex 02210.1: GRM7, GRM4, CD99L2
Complex 02211.1: THBS4, THBS3, C5orf34, SLC30A3
Complex 02212.1: UBE2Q1, UBE2Q2
Complex 02213.1: CCKBR, GMCL1
Complex 02214.1: EXT1, YME1L1
Complex 02215.1: CXCL1, CXCL3
Complex 02216.1: MRPL12, PREPL, MRPS30
Complex 02217.1: DDX60L, ZCCHC10
Complex 02218.1: KBTBD7, TEFM
Complex 02219.1: C8A, CCR1, SPRR2A, INPP1, AMPD3, CC2D1A, Q71DI3, EPHX3, CWH43, PLCXD1
Complex 02220.1: FAM222B, NLK, SHANK2
Complex 02221.1: ZNF536, ZEB2, CTBP2, CTBP1, LCORL, ZNF516
Complex 02222.1: EPHB3, GPRC5B
Complex 02223.1: GTF2IRD2B, GTF2IRD2, PHPT1
Complex 02224.1: EPHA5, C22orf42
Complex 02225.1: CHST9, UHMK1, EDEM2
Complex 02226.1: DYNC1I1, DYNC1LI2, DYNLT3, PCBP4, DYNC1I2, DYNC1H1, DYNC1LI1
Complex 02227.1: PTK2, PRKG1
Complex 02228.1: SH3PXD2B, CBLB
Complex 02229.1: DCAF8L2, CUL4A, CUL4B, DDB1, BRWD3, CRBN
Complex 02230.1: PTPN21, AJUBA
Complex 02231.1: RBX1, FBXO4
Complex 02232.1: GPC2, TMPRSS13
Complex 02233.1: Q16385, SYS1, SSX3
Complex 02234.1: CEP170, KIFC3
Complex 02235.1: POU3F1, EN1, SSU72
Complex 02236.1: CP, KNG1, APOA2, HPX, A1BG, ORM2, ITIH2
Complex 02237.1: CLU, ADGRG6, GPAM
Complex 02238.1: USP7, TCEAL4, ACTL8
Complex 02239.1: ATP6V0D1, TCIRG1, ATP6V0A2
